A KEGG ortholog group

[Functional classification]
- KEGG Orthology (KO) > Brite Hierarchies > Protein families: genetic information processing > Transcription factors
- Transcription factors > Prokaryotic type > Other transcription factors > Others

The ortholog described above: bacteriorhodopsin-regulating zinc finger protein
KEGG ortholog K23306
Symbol: brz

[References]
- Tarasov VY et al. A small protein from the bop-brp intergenic region of Halobacterium salinarum contains a zinc finger motif and regulates bop and crtB1 transcription. Mol Microbiol 67:772-80 (2008) PMID:18179416
